C2b-C2b:*-*:C1b+C2c-C1b+C2c; C2c-C2c:*-*:C1a+C1b+C2b-C1a+C1b+C2b
KEGG reaction class RC00894 (atom-type changes at the reaction centre, the different atoms and the matched atoms)

[Substrate-product pairs]
* trans,trans-Farnesyl diphosphate / 2-cis,6-trans-Farnesyl diphosphate
* (2E,6E)-Farnesol / (2Z,6E)-Farnesol

[Reactions]
* (2E,6E)-Farnesol <=> (2Z,6E)-Farnesol (R03265)
* trans,trans-Farnesyl diphosphate <=> 2-cis,6-trans-Farnesyl diphosphate (R08746)

[Pathways]
* Sesquiterpenoid and triterpenoid biosynthesis (rn00909)
